Complex: STAGA complex, SPT3-linked
Species: Homo sapiens
Database: CORUM
Description: The authors indicate that the interaction of USP22 to ATAC complex is only weak, but is observed under physiological salt concentrations.
Synonyms: HAT complex STAGA; Histone acetyltransferase complex STAGA
Functions: histone acetyltransferase activity; nucleus
Cell line: HeLa S3 cells; HEK293 cells
Purification: anti tag coimmunoprecipitation; pull down
Reference: PMID 18838386

Subunits (19):
- ATXN7 (ataxin 7): Ataxin-7
- ATXN7L3 (ataxin 7 like 3): Ataxin-7-like protein 3
- ENY2 (ENY2 transcription and export complex 2 subunit): Transcription and mRNA export factor ENY2
- KAT2A (lysine acetyltransferase 2A): Histone acetyltransferase KAT2A
- SAP130 (Sin3A associated protein 130): Histone deacetylase complex subunit SAP130
- SGF29 (SAGA complex associated factor 29): SAGA-associated factor 29
- SUPT20H (SPT20 homolog, SAGA complex component): Transcription factor SPT20 homolog
- SUPT3H (SPT3 homolog, SAGA and STAGA complex component): Transcription initiation protein SPT3 homolog
- SUPT7L (SPT7 like, STAGA complex subunit gamma): STAGA complex 65 subunit gamma
- TADA1 (transcriptional adaptor 1): Transcriptional adapter 1
- TADA2B (transcriptional adaptor 2B): Transcriptional adapter 2-beta
- TADA3 (transcriptional adaptor 3): Transcriptional adapter 3
- TAF10 (TATA-box binding protein associated factor 10): Transcription initiation factor TFIID subunit 10
- TAF12 (TATA-box binding protein associated factor 12): Transcription initiation factor TFIID subunit 12
- TAF5L (TATA-box binding protein associated factor 5 like): TAF5-like RNA polymerase II p300/CBP-associated factor-associated factor 65 kDa subunit 5L
- TAF6L (TATA-box binding protein associated factor 6 like): TAF6-like RNA polymerase II p300/CBP-associated factor-associated factor 65 kDa subunit 6L
- TAF9 (TATA-box binding protein associated factor 9): Transcription initiation factor TFIID subunit 9
- TRRAP (transformation/transcription domain associated protein): Transformation/transcription domain-associated protein
- USP22 (ubiquitin specific peptidase 22): Ubiquitin carboxyl-terminal hydrolase 22
